iopromide
Homo sapiens, Comparative Toxicogenomics Database, MeSH C038192

Iopromide affects the expression of mRNA:
- HLA-DRA, HLA-DRB3, MR1 (PMID 25811541)

Iopromide results in decreased phosphorylation of protein:
- MAPK1, MAPK3 (PMID 34774977)

Iopromide results in increased secretion of protein:
- HEXB (PMID 34774977)

Effects on cell and tissue processes:
- iopromide affects cellular calcium ion homeostasis, in Mast Cells, Cell Line (PMID 34774977)
- [iopromide affects cellular calcium ion homeostasis] which results in increased abundance of Calcium, in Mast Cells, Cell Line (PMID 34774977)
- iopromide results in increased histamine secretion, in Mast Cells, Cell Line (PMID 34774977)
